Class: catalytic receptor

Ligands:
Endogenous: HB-EGF [HBEGF] (non-selective; human)
Endogenous: betacellulin [BTC] (non-selective; pIC50 8.4; human; BTCα; PMID 10214951)
Endogenous: epiregulin [EREG] (non-selective; human)
Endogenous: neuregulin-1 [NRG1] (non-selective; pIC50 6.3; human; NRG-1α; PMID 10214951)
Endogenous: neuregulin-1 [NRG1] (pKd 9.1; human; NRG-1β; PMID 9305636)
Endogenous: neuregulin-2 [NRG2] (non-selective; human)
Endogenous: neuregulin-3 [NRG3] (non-selective; human)
Endogenous: neuregulin-4 [NRG4] (non-selective; human)
Approved drug: acalabrutinib (inhibitor, inhibition; pIC50 7.8; human; PMID 26641137)
Approved drug: dacomitinib (inhibitor, inhibition; pIC50 7.1; human; PMID 22621397)
Approved drug: ibrutinib (inhibitor, inhibition; pIC50 8.5; human; PMID 26641137)
Approved drug: tucatinib (inhibitor, inhibition; pIC50 6.5; human; PMID 32241871)
AEE788 (inhibitor, inhibition; pIC50 7.6; human; PMID 15256466)
BMS-599626 (inhibitor, inhibition; pIC50 6.7; human; PMID 19821562)
EGFR/ErbB-2/ErbB-4 inhibitor (inhibitor, inhibition; pIC50 9.3; human; PMID 16480284)
WZ4002 (inhibitor, inhibition; pKd 7.6; human; PMID 20033049)
allitinib (inhibitor, inhibition; pIC50 9.1; human; PMID 21789172)
compound 38 [PMID: 24915291] (inhibitor, inhibition, non-selective; pIC50 8.5; human; PMID 24915291)
compound 9 [PMID: 26006010] (inhibitor, inhibition; pIC50 7.2; human; PMID 26006010)
pirotinib (inhibitor, inhibition; pIC50 8.7; human)
poziotinib (inhibitor, inhibition; pIC50 7.6; human; PMID 21306821)
xiliertinib (inhibitor, inhibition; pIC50 6.2; human; PMID 28881608)
neuregulin-1 [NRG1] (pIC50 8.3; human; NRG-1β; PMID 10214951)

Target: erb-b2 receptor tyrosine kinase 4
Family: Type I RTKs: ErbB (epidermal growth factor) receptor family
Genes: human ERBB4; mouse Erbb4; rat Erbb4